Pathway: selenocysteinyl-tRNA(Sec) biosynthesis
Organism: Roseiflexus castenholzii (strain DSM 13941 / HLO8)

Class: Aminoacyl-tRNA biosynthesis

Sub-pathway: L-seryl-tRNA(Sec) from L-serine and tRNA(Sec)
Step 1 of 1: Serine--tRNA ligase, gene serS (Rcas_1494), UniProt A7NJB8, EC 6.1.1.11
  tRNA(Ser) + L-serine + ATP = L-seryl-tRNA(Ser) + AMP + diphosphate + H(+) [RHEA:12292]
  tRNA(Sec) + L-serine + ATP = L-seryl-tRNA(Sec) + AMP + diphosphate + H(+) [RHEA:42580]
  Location: Cytoplasm
  Function: Catalyzes the attachment of serine to tRNA(Ser). Is also able to aminoacylate tRNA(Sec) with serine, to form the misacylated tRNA L-seryl-tRNA(Sec), which will be further converted into selenocysteinyl-tRNA(Sec).
  Evidence for the pathway: by sequence model
